Caption: Sal B induces miR-17-5p down-regulation, WIF1 up-regulation, the inactivation of Wnt pathway, resulting in the inhibition of the activated HSCs.
Paper: MicroRNA-17-5p-activated Wnt/β-catenin pathway contributes to the progression of liver fibrosis. Fujun Yu, et al. Oncotarget. 2016 Jan 5;7(1):81-93. PMC4807984, F7
Pathway figure: MicroRNA-17-5p-activated Wnt/Beta-catenin pathway contributes to the progression of liver fibrosis
